3-oxo-(11Z,17Z)-14R-hydroxy-icosa-11,17-dienoyl-CoA (cpd31485) in ModelSEED biochemistry

formula C41H64N7O19P3S, charge -4, mass 1083.973; SMILES CC/C=C\CC[C@@H](O)C/C=C\CCCCCCCC(=O)CC(=O)SCCNC(=O)CCNC(=O)[C@H](O)C(C)(C)COP(=O)([O-])OP(=O)([O-])OC[C@H]1O[C@@H](n2cnc3c(N)ncnc32)[C@H](O)[C@@H]1OP(=O)([O-])[O-]; InChIKey FGCWEBKTQLBCLR-JRSZCNINSA-J

Synonyms: 3-oxo-auricoloyl-CoA; 3-oxoauricoloyl-CoA

MetaCyc CPD-17401

Formed in:
- NADP + (3R)-hydroxy-(11Z,17Z)-14R-hydroxy-icosa-11,17-dienoyl-CoA <=> NADPH + H+ + 3-oxo-(11Z,17Z)-14R-hydroxy-icosa-11,17-dienoyl-CoA (rxn41626)
- H+ + Malonyl-CoA + densipoloyl-CoA <=> CoA + CO2 + 3-oxo-(11Z,17Z)-14R-hydroxy-icosa-11,17-dienoyl-CoA (rxn45422)